Relations of Homo sapiens KRT18P30 in Comparative Toxicogenomics Database, through Pathway Commons

KRT18P30 is affected by copper(II) sulfate [PMID 19549813]; paracetamol [PMID 26690555].